DUMP biosynthesis in Shewanella sp. (strain W3-18-1)

Class: Pyrimidine metabolism

Sub-pathway: dUMP from dCTP (dUTP route)
Step 1 of 2: dCTP deaminase, gene dcd (Sputw3181_1792), UniProt A1RIY3, EC 3.5.4.13
  dCTP + H2O + H(+) = dUTP + NH4(+) [RHEA:22680]
  Function: Catalyzes the deamination of dCTP to dUTP.
  Evidence for the pathway: by sequence model
Step 2 of 2: Deoxyuridine 5'-triphosphate nucleotidohydrolase, gene dut (Sputw3181_0336), UniProt A1REU2, EC 3.6.1.23
  dUTP + H2O = dUMP + diphosphate + H(+) [RHEA:10248]
  Cofactors: Mg(2+)
  Function: This enzyme is involved in nucleotide metabolism: it produces dUMP, the immediate precursor of thymidine nucleotides and it decreases the intracellular concentration of dUTP so that uracil cannot be incorporated into DNA.
  Evidence for the pathway: by sequence model
